Starch and sucrose metabolism; rn01100 Metabolic pathways in Acinetobacter baumannii ATCC 19606 = CIP 70.34 = JCM 6841
Subsystem of Curated model of A. baumannii ATCC 19606 (BioModels MODEL2406250008), a genome-scale metabolic model of Acinetobacter baumannii ATCC 19606 = CIP 70.34 = JCM 6841. It holds 2 reactions and 2 genes.

1. UDPglucose:D-glucose-6-phosphate 1-alpha-D-glucosyltransferase (R02737), EC 2.4.1.15
   UDP-glucose + alpha-D-Glucose 6-phosphate <=> UDP + alpha,alpha'-Trehalose 6-phosphate  (cytoplasm)
   Genes: PROKKA_00392

2. Trehalose-6-phosphate phosphohydrolase (R02778), EC 3.1.3.12
   alpha,alpha'-Trehalose 6-phosphate + H2O => alpha,alpha-Trehalose + Orthophosphate  (cytoplasm)
   Genes: PROKKA_00391

Genes: PROKKA_00392, PROKKA_00391